Relations of Homo sapiens CYP51A1 in Comparative Toxicogenomics Database, through Pathway Commons
Gene-to-gene relations here were derived automatically, often by joining two papers through a shared chemical. They need not mean that one gene acts on the other.

CYP51A1 controls consumption of lanosterol [PMID 2007571, 3771545, 8619637, 11969204, 18694951, 20149798].
CYP51A1 controls production of 24,25-dihydrolanosterol [PMID 23125191]; ergosterol [PMID 18694951].
CYP51A1 has its expression controlled by INS [PMID 28628672].
CYP51A1 is affected by (-)-epigallocatechin 3-gallate [PMID 32512070]; 17beta-estradiol [PMID 19167446]; 2,2',4,4'-Tetrabromodiphenyl ether [PMID 31173147]; 22-Hydroxycholesterol [PMID 19426978]; 3-isobutyl-1-methyl-7H-xanthine [PMID 28628672]; 4,4'-sulfonyldiphenol [PMID 28628672, 31945527, 34186270]; 4-(5,6,7,8-tetrahydroimidazo[1,5-a]pyridin-5-yl)benzonitrile [PMID 16989930]; 8-Br-cAMP [PMID 22079614]; Arsenic [PMID 25304211]; Bisphenol B [PMID 34186270]; Delta(9)-tetrahydrocannabinol [PMID 18454173]; Itraconazole [PMID 16989930]; Lactic Acid [PMID 30851411]; N(alpha)-methyl-L-tryptophan [PMID 31054353]; Resveratrol [PMID 23557933]; Yessotoxin [PMID 30679557]; aflatoxin B1 [PMID 27153756]; all-trans-retinoic acid [PMID 33167477]; alpha phellandrene [PMID 25075043]; benzo[a]pyrene [PMID 21632981, 26238291, 27901495, 32234424]; beta-naphthoflavone [PMID 22234961]; bifonazole [PMID 16989930]; bisphenol A [PMID 25181051, 29275510, 34186270, 37567409]; bitertanol [PMID 16989930]; cadmium atom [PMID 35301059].
CYP51A1 is affected by cisplatin [PMID 27594783]; clotrimazole [PMID 16989930]; cobalt dichloride [PMID 19320972]; cocaine [PMID 12629581]; copper(II) chloride [PMID 34921933]; copper(II) sulfate [PMID 19549813]; coumestrol [PMID 19167446]; cyclosporin A [PMID 25562108, 27989131]; cyproconazole [PMID 16989930]; dexamethasone [PMID 28628672]; enilconazole [PMID 16989930]; epoxiconazole [PMID 16989930, 34182286]; ethyl methanesulfonate [PMID 23649840]; fipronil [PMID 27091632]; fluconazole [PMID 16989930]; flusilazole [PMID 16989930]; formaldehyde [PMID 23649840]; hexaconazole [PMID 16989930]; hydrogen peroxide [PMID 18032389, 21179406]; indometacin [PMID 28628672]; isoquercitrin [PMID 18032389]; isotretinoin [PMID 20436886]; ivermectin [PMID 32959892]; ketoconazole [PMID 16989930]; leflunomide [PMID 28988120].
CYP51A1 is affected by letrozole [PMID 16989930]; methyl methanesulfonate [PMID 23649840]; methylarsonous acid [PMID 24625837]; miconazole [PMID 16989930]; myclobutanil [PMID 16989930]; obeticholic acid [PMID 27939613]; paracetamol [PMID 21420995, 29067470]; penconazole [PMID 16989930]; perfluorooctane-1-sulfonic acid [PMID 36864359]; perfluorooctanoic acid [PMID 17681415, 23978341, 25868421, 26879310, 36326898]; phenylpropanolamine [PMID 27756839]; picoxystrobin [PMID 33512557]; potassium dichromate [PMID 23718831]; prochloraz [PMID 16989930]; progesterone [PMID 18070364]; propiconazole [PMID 16989930]; quercetin [PMID 16455785, 21632981]; quinolin-8-ol [PMID 21632981]; ribonucleotide; rotenone [PMID 33512557]; sunitinib [PMID 31533062]; tebuconazole [PMID 16989930]; tebufenpyrad [PMID 33512557]; temozolomide [PMID 31758290]; testosterone [PMID 33359661].
CYP51A1 is affected by torkinib [PMID 30679557]; triadimefon [PMID 16989930]; valproic acid [PMID 23179753, 25979313, 27188386, 29154799]; zoledronic acid [PMID 24714768].